UMP biosynthesis via de novo pathway in Salmonella heidelberg (strain SL476)

Class: Pyrimidine metabolism

Sub-pathway: (S)-dihydroorotate from bicarbonate
Step 2 of 3: Aspartate carbamoyltransferase catalytic subunit, gene pyrB (SeHA_C4863), UniProt B4TG41, EC 2.1.3.2
  carbamoyl phosphate + L-aspartate = N-carbamoyl-L-aspartate + phosphate + H(+) [RHEA:20013]
  Function: Catalyzes the condensation of carbamoyl phosphate and aspartate to form carbamoyl aspartate and inorganic phosphate, the committed step in the de novo pyrimidine nucleotide biosynthesis pathway.
  Evidence for the pathway: by sequence model
Step 3 of 3: Dihydroorotase, gene pyrC (SeHA_C1275), UniProt B4TET5, EC 3.5.2.3
  (S)-dihydroorotate + H2O = N-carbamoyl-L-aspartate + H(+) [RHEA:24296]
  Cofactors: Zn(2+)
  Function: Catalyzes the reversible cyclization of carbamoyl aspartate to dihydroorotate.
  Evidence for the pathway: by sequence model

Sub-pathway: orotate from (S)-dihydroorotate (quinone route)
Step 1 of 1: Dihydroorotate dehydrogenase (quinone), gene pyrD (SeHA_C1167), UniProt B4TDY5, EC 1.3.5.2
  (S)-dihydroorotate + a quinone = orotate + a quinol [RHEA:30187]
  Cofactors: FMN
  Location: Cell membrane; Peripheral membrane protein
  Evidence for the pathway: by sequence model

Sub-pathway: UMP from orotate
Step 1 of 2: Orotate phosphoribosyltransferase, gene pyrE (SeHA_C4059), UniProt B4T9Y5, EC 2.4.2.10
  orotidine 5'-phosphate + diphosphate = orotate + 5-phospho-alpha-D-ribose 1-diphosphate [RHEA:10380]
  Cofactors: Mg(2+)
  Function: Catalyzes the transfer of a ribosyl phosphate group from 5-phosphoribose 1-diphosphate to orotate, leading to the formation of orotidine monophosphate (OMP).
  Evidence for the pathway: by sequence model
